hsa-miR-523-3p
Homo sapiens, DIANA-TarBase

Experimentally supported targets (7):
- SEPTIN8 (septin 8)
- TMED9 (transmembrane p24 trafficking protein 9)
- FOXD1 (forkhead box D1)
- ERAP1 (endoplasmic reticulum aminopeptidase 1)
- VEGFA (vascular endothelial growth factor A)
- ATF7IP (activating transcription factor 7 interacting protein)
- TLN1 (talin 1)
